Pathway figure: Regulation of IL-1/18 production and current IL-1/18 antagonists
Paper: Potential of IL-1, IL-18 and Inflammasome Inhibition for the Treatment of Inflammatory Skin Diseases. Gabriele Fenini, et al. Front Pharmacol. 2017;8:278. PMC5438978, F1
Automatic matches of the figure's words to Homo sapiens gene names (unchecked): NLRP3, CAPS, IL1RAP, PSTPIP1, IL18BP

Caption: Regulation of IL-1/18 production and current IL-1/18 antagonists. Pathogen- and danger-associated molecular patterns can induce the formation of a functional inflammasome via events including mitochondrial stress with release of oxidized mtDNA, ROS, lysosomal destabilization with cathepsin B release, changes in intracellular calcium (Ca2+) and potassium (K+) efflux. Also, mutations of NACHT-PYD domains of NLRP3 in cryopyrin-associated periodic syndromes (CAPS) lead to the activation of the NLRP3 inflammasome. Similarly, mutations of B30.2 domains in familial Mediterranean fever (FMF) and of PSTPIP1 in PAPA syndrome or accumulation of geranylgeranylated proteins (GG-proteins) in mevalonate kinase deficiency (MKD) lead to activation of the pyrin inflammasome. Activated inflammasomes recruit procaspase-1 via the adaptor ASC. Autocatalytically cleaved and activated caspase-1 can then process IL-1β and IL-18. The secreted cytokines bind to the IL-1 receptor (IL-1R1:IL-1RaP) and IL-18 receptor (IL-18Rα:IL-18Rβ), respectively, resulting in NF-κB and MAPKs signaling. Soluble IL-1R1 (sIL-1R1), IL-1R2 and IL-18 binding protein (IL-18BP) can block the signaling pathway. Caspase-1 activity can be modulated by the specific inhibitors Pralnacasan and Belnacasan. The activation of the NLRP3 inflammasome can be inhibited with Glibenclamide and curcumin inhibiting or downregulating the ATP-sensitive K+-channels P2X7, respectively; with Resveratrol increasing autophagy and inhibiting mitochondrial stress; and with the specific NLRP3 inhibitors MCC950 and BHB. Anakinra and the secreted IL-1 receptor antagonist (IL-1Ra), absent in deficiency of IL-1 receptor antagonist (DIRA) patients, compete with IL-1β and IL-1α (not shown) for binding to the IL-1 receptor. Rilonacept acts as a soluble decoy binding IL-1β and with lower affinity IL-1α (not shown) and IL-1Ra. The recombinant antibodies Canakinumab, Gevokizumab, LY2189102, and P2D7KK specifically target and neutralize IL-1β. Similarly, GSK-1070806 and MABp1 inhibits IL-18 and IL-1α (not shown), respectively. Blue arrows: inhibitory effect; dotted arrow: low affinity; ASC, apoptosis associated speck-like domain protein containing a CARD; MSU, monosodium urate; mtDNA, mitochondrial DNA; ROS, reactive oxygen species.
